Organism: Variovorax paradoxus S110
Source: RegPrecise 3
Regulator type: RNA regulatory element
Size: 4 genes in 2 operons
Method: comparative genomics reconstruction; positions are relative to the first gene's start codon

Regulated operons:
Operon metH
  Element: TTCCAAGGAGCGTTG... at -133 (score 35.5)
  metH (Vapar_0171): 5-methyltetrahydrofolate--homocysteine methyltransferase (EC 2.1.1.13)
Operon ahcY-COG1189-metF
  Element: CGGTTCCGAGGAGCG... at -136 (score 45.1)
  ahcY (Vapar_4683): Adenosylhomocysteinase (EC 3.3.1.1)
  COG1189 (Vapar_4682): S-adenosyl-L-methionine-dependent ribosomal RNA methyltransferase
  metF (Vapar_4681): 5,10-methylenetetrahydrofolate reductase (EC 1.5.1.20)

Regulon: SAH_riboswitch regulon
Biological process: Methionine metabolism
Effector: S-adenosylhomocysteine
Regulator family: RF01057
Regulog: SAH_riboswitch - Comamonadaceae
